Left side:
- demethylwedelolactone [demethylwedelolactone(1-)]: CHEBI:747552; formula C15H7O7, charge -1
- ATP [ATP(4−)]: CHEBI:30616; formula C10H12N5O13P3, charge -4; SMILES Nc1ncnc2c1ncn2[C@@H]1O[C@H](COP(=O)([O-])OP(=O)([O-])OP(=O)([O-])[O-])[C@@H](O)[C@H]1O
- H2O [water]: CHEBI:15377; formula H2O, charge 0; SMILES O
Right side:
- demethylwedelolactone 4'-O-phosphate [demethylwedelolactone 4'-O-phosphate(3-)]: CHEBI:747554; formula C15H6O10P, charge -3
- AMP [adenosine 5'-monophosphate(2−)]: CHEBI:456215; formula C10H12N5O7P, charge -2; SMILES Nc1ncnc2c1ncn2[C@@H]1O[C@H](COP(=O)([O-])[O-])[C@@H](O)[C@H]1O
- phosphate [hydrogenphosphate]: CHEBI:43474; formula HO4P, charge -2; SMILES O=P([O-])([O-])O
- 2 x H(+) [hydron]: CHEBI:15378; formula H, charge 1; SMILES [H+]
Status: approved, chemically balanced.

These participants make up RHEA:88067: demethylwedelolactone + ATP + H2O = demethylwedelolactone 4'-O-phosphate + AMP + phosphate + 2 H(+)
Comment: Published in: Hsu, C., Tsai, H.Y., Chen, S.D., Chang, C.F. and Su, N.W. Molecular insights into a promiscuous dikinase catalyzing monophosphorylation of structurally diverse natural polyphenols. ACS Catalysis 15 (2025) 13179–13191. DOI:10.1021/acscatal.5c03147
